Organism: Lactococcus lactis subsp. cremoris (strain MG1363)

Sub-pathway: D-fructose 6-phosphate from N-acetylneuraminate
Step 3 of 5: N-acetylmannosamine-6-phosphate 2-epimerase, gene nanE (llmg_1317), UniProt A2RKU2, EC 5.1.3.9
  an N-acyl-D-mannosamine 6-phosphate => an N-acyl-D-glucosamine 6-phosphate [RHEA:23932]
  aldehydo-N-acetyl-D-mannosamine 6-phosphate => N-acetyl-D-glucosamine 6-phosphate [RHEA:25257]
  Evidence for the pathway: by sequence model
Step 5 of 5: Glucosamine-6-phosphate deaminase, gene nagB (llmg_0928), UniProt A2RJR7, EC 3.5.99.6
  alpha-D-glucosamine 6-phosphate + H2O = beta-D-fructose 6-phosphate + NH4(+) [RHEA:12172]
  Evidence for the pathway: by sequence model

Pathway: N-acetylneuraminate degradation (amino-sugar metabolism) in Lactococcus lactis subsp. cremoris (strain MG1363).
